Merged network analysis from Ingenuity Pathway Analysis (IPA) software for associations among molecules related to rheumatoid arthritis, inflammation of joint, cell cycle and apoptosis
Systematic Analysis of Differential Expression Profile in Rheumatoid Arthritis Chondrocytes Using Next-Generation Sequencing and Bioinformatics Approaches. Yi-Jen Chen, et al. Int J Med Sci. 2018;15(11):1129-1142. PMC6097257, F7

Merged network analysis from Ingenuity Pathway Analysis (IPA) software for associations among molecules related to rheumatoid arthritis, inflammation of joint, cell cycle and apoptosis. The merged network of “Rheumatoid arthritis”, “Inflammation of joint”, “Apoptosis of chondrocytes” and “Cell cycle progression” categorized in the IPA software was obtained from IPA software. The overlay canonical pathway of “Role of osteoblasts, osteoclasts and chondrocytes in rheumatoid arthritis” identified 7 molecules interconnected to networks of RA and cell cycle progress. Among the merged network, the down-regulated RGCC in RA chondrocytes participated simultaneously in the network of RA, inflammation of joint and cell cycle progression, with additional connection to Cyclin B1 (CCNB1), Toll-like receptor 4 (TLR4), cyclin-dependent kinase 1 (CDK1) and polo-like kinase 1 (PLK1), as shown in light blue lines.

Automatic matches of the figure's words to Homo sapiens gene names (unchecked): TUBB4B, ADAMTS14, PTGDS, TUBB2A, GADD45B, PTGS2, PTGIS, ADAMTS15, STC1, IGFBP1, GFAP, SDC1, STEAP4, CILP, ACOX2, PTGER4, PTGES, PPARG, SHOX, CSGALNACT1, CD40, ARHGDIB, PTTG1, CALR, ARRB1, PTX3, PRDM1, GMNN, APOE, CXCL12, MLXIPL, CELF2, ERCC6, TLR4, NR4A3, ADRB2, SLFN11, MKI67, LTBP1, EREG, SKA3, AURKA, NFATC2, CCNA2, CP, HBEGF, NUSAP1, USP2, BUB1, ZWINT, TPX2, UBE2C, CD14, COL11A1, MATN3, ADRA2C, BDNF, CXCL6, GAS1
